Selenocysteinyl-tRNA(Sec) biosynthesis in Bifidobacterium adolescentis (strain ATCC 15703 / DSM 20083 / NCTC 11814 / E194a)

Class: Aminoacyl-tRNA biosynthesis

Sub-pathway: L-seryl-tRNA(Sec) from L-serine and tRNA(Sec)
Step 1 of 1: Serine--tRNA ligase, gene serS (BAD_0369), UniProt A1A0B7, EC 6.1.1.11
  tRNA(Ser) + L-serine + ATP = L-seryl-tRNA(Ser) + AMP + diphosphate + H(+) [RHEA:12292]
  tRNA(Sec) + L-serine + ATP = L-seryl-tRNA(Sec) + AMP + diphosphate + H(+) [RHEA:42580]
  Location: Cytoplasm
  Function: Catalyzes the attachment of serine to tRNA(Ser). Is also able to aminoacylate tRNA(Sec) with serine, to form the misacylated tRNA L-seryl-tRNA(Sec), which will be further converted into selenocysteinyl-tRNA(Sec).
  Evidence for the pathway: by sequence model
